DUSP15: innate immunity interactions
Curated in InnateDB. Organism: Homo sapiens.

- DUSP15 interacts with ELAVL1 (physical association; DUSP15 rna). anti bait coimmunoprecipitation, epithelial cell, cervical cancer cell line, PMID 19322201
- PLCG1 interacts with DUSP15 (physical association). peptide array, PMID 17474147